MNXR192199: chlorophyll synthase

Reaction: chlorophyllide a (MNXM1108184) + H(+) (MNXM1) + phytyl diphosphate (MNXM741281) = chlorophyll a (MNXM1108240) + diphosphate (MNXM11)
Mass and charge balanced.
EC numbers: 2.5.1.62 (chlorophyll synthase)

The same reaction in each source database:
- Rhea 17317: phytyl diphosphate + chlorophyllide a + H(+) = chlorophyll a + diphosphate
